UDP-glucose 4-epimerase (GALE, UniProt Q14376)

Organism: Homo sapiens
Cofactors: NAD
EC: 5.1.3.2; 5.1.3.7
Copies in the complex: 2

Reactions catalysed:
Uridine diphosphate glucose + Galactose 1-phosphate <=> Uridine diphosphategalactose + Glucose 1-phosphate
Uridine diphosphategalactose => Uridine diphosphate glucose

Function:
Catalyzes two distinct but analogous reactions: the epimerization of UDP-glucose to UDP-galactose and the epimerization of UDP-N-acetylglucosamine to UDP-N-acetylgalactosamine.